Organism: Homo sapiens
Location: Membrane; Single-pass type II membrane protein (Potential)
General function: Involved in catalytic activity
Specific function: Involved in the high-affinity, sodium-independent transport of cystine and neutral and dibasic amino acids (system B(0,+)-like activity). May function as an activator of SLC7A9 and be involved in the high-affinity reabsorption of cystine in the kidney tubule
Domains: Alpha-amylase (PF00128)

Associated metabolites:
Sodium; L-Cystine (PMID 17139284, 17016423); Cystine

Pathways:
Amiloride Action Pathway (SMP00133); Bendroflumethiazide Action Pathway (SMP00090); Blue diaper syndrome (SMP00583); Bumetanide Action Pathway (SMP00088); Chlorothiazide Action Pathway (SMP00078); Chlorthalidone Action Pathway (SMP00122); Cyclothiazide Action Pathway (SMP00103); Cystinuria (SMP00723); Eplerenone Action Pathway (SMP00135); Ethacrynic Acid Action Pathway (SMP00097); Furosemide Action Pathway (SMP00115); Glucose Transporter Defect (SGLT2) (SMP00184); Hartnup Disorder (SMP00189); Hydrochlorothiazide Action Pathway (SMP00100); Hydroflumethiazide Action Pathway (SMP00108); Iminoglycinuria (SMP00193); Indapamide Action Pathway (SMP00110); Kidney Function (SMP00483); Lysinuric Protein Intolerance (SMP00197); Lysinuric protein intolerance (LPI) (SMP00585); Methyclothiazide Action Pathway (SMP00081); Metolazone Action Pathway (SMP00105); Polythiazide Action Pathway (SMP00080); Quinethazone Action Pathway (SMP00091); Spironolactone Action Pathway (SMP00134); Torsemide Action Pathway (SMP00118); Triamterene Action Pathway (SMP00132); Trichlormethiazide Action Pathway (SMP00121)

Gene Ontology:
Function: cation binding; ion binding; binding; catalytic activity
Process: metabolic process; primary metabolic process; carbohydrate metabolic process

References:
PMID 14702039, PMID 15815621, PMID 15489334, PMID 8486766, PMID 7686906, PMID 8663184, PMID 9186880, PMID 11318953, PMID 10588648, PMID 7568194, PMID 16385448, PMID 8054986, PMID 7539209, PMID 7573036, PMID 7575432, PMID 11748844, PMID 12234283

Protein: Neutral and basic amino acid transport protein rBAT (gene SLC3A1, UniProt Q07837, HMDBP01812, locus 2p16.3); also called B(0,+)-type amino acid transport protein, D2h, NBAT